# diguanylate cyclase
KEGG ortholog K18967
Symbol: dge1
EC: 2.7.7.65

[Functional classification]
KEGG Orthology (KO) > Not Included in Pathway or Brite > Unclassified: metabolism > Enzymes with EC numbers
Enzymes > 2. Transferases > 2.7  Transferring phosphorus-containing groups > 2.7.7  Nucleotidyltransferases > 2.7.7.65  diguanylate cyclase

[Genes in model organisms]
Bacillus subtilis subsp. subtilis 168: dgcK

[Cross-references]
COG: COG2199
GO: 0052621
TC: 9.B.34.1.1

[References]
Mansour NM et al. The bile/arsenite/riboflavin transporter (BART) superfamily. FEBS J 274:612-29 (2007) doi:10.1111/j.1742-4658.2006.05627.x
